The protective mechanism of Sal against LPS-induced ALI
Combining network pharmacology and experimental validation to demonstrate that salidroside alleviates acute lung injury by inhibiting ferroptosis via the MAPK/GPX4 pathway. Min Zhao, et al. Respir Res. 2026 Feb 4;27(NA). PMC12964650, F14

Schematic of the protective mechanism of Sal against LPS-induced ALI. Sal inhibits the IL-6-gp130 interaction, thereby suppressing the MAPK/GPX4 pathway. This leads to the downregulation of ROS, MDA, and Fe²⁺, ultimately inhibiting ferroptosis in alveolar epithelial cells
